Decreased, Long-term potentiation (LTP)
Key event 166, AOP-Wiki

Level of organisation: Organ
Organ: nervous system
Component: process long-term synaptic potentiation (GO:0060291), action decreased
Upstream events: Decreased, Nitric Oxide

Part of:
- Calcium-mediated neuronal ROS production and energy imbalance (AOP 26, as key event)